EC 1.10.3.11: ubiquinol oxidase (non-electrogenic) (BRENDA) (part 3 of 3)
Reaction: 2 ubiquinol +

Barsottini, M.; Copsey, A.; Young, L.; Baroni, R.; Cordeiro, A.; Pereira, G.; Moore, A. Biochemical characterization and inhibition of the alternative oxidase enzyme from the fungal phytopathogen Moniliophthora perniciosa (2020), Commun. Biol., 3, 263 .
Organisms: Moniliophthora perniciosa
Natural substrates and products: 2 ubiquinol + O2 -> 2 ubiquinone + 2 H2O
Substrates and products: 2 ubiquinol-1 + O2 -> 2 ubiquinone-1 + 2 H2O; 2 ubiquinol-10 + O2 -> 2 ubiquinone-10 + 2 H2O
Inhibitors (-): colletochlorin B (mixed-type inhibitor)
IC50: 0.0000593 mM for colletochlorin B (pH 7.4, temperature not specified in the publication)
KM: 0.0685 mM for ubiquinol-1 (pH 7.4, temperature not specified in the publication); 0.96 mM for ubiquinol-10 (pH 7.4, temperature not specified in the publication)
Function: drug target (the development of AOX-targeting antifungal agents against Moniliophthora perniciosa is an important outcome for the chocolate industry); physiological function (the enzyme (MpAOX) is crucial for survival the fungal pathogen Moniliophthora perniciosa (causal agent of the witches' broom disease of cocoa))
Localisation: membrane (membrane-bound enzyme)
Cloning: expression in Escherichia coli
Names used: alternative oxidase; MpAOX

Hewitt, S.; Dhingra, A. Beyond Ethylene New insights regarding the role of alternative oxidase in the respiratory climacteric (2020), Front. Plant Sci., 11, 543958 .
Organisms: Arabidopsis thaliana, Glycine max, Triticum urartu
Protein: AOX1A (Q39219) [Arabidopsis thaliana]; AOX2 (Q41266) [Glycine max]; M7Z212 [Triticum urartu]
Function: malfunction (over 7000 genes, encoding proteins involved in antioxidant and other functions, are significantly altered in AOX1a knockout plants) [Arabidopsis thaliana]; physiological function (the alternative oxidase (AOX) pathway is the most effective pathway in maintaining cellular redox and energy balance, especially under stress conditions, including light stress) [Glycine max, Triticum urartu]; physiological function (the alternative oxidase (AOX) pathway is the most effective pathway in maintaining cellular redox and energy balance, especially under stress conditions, including light stress. AOX dissipates excess reductants produced in the chloroplasts, and thereby prevents photooxidation) [Arabidopsis thaliana]
Expression: up-regulated (when Arabidopsis seedlings are illuminated with red or blue light, AOX1a expression can double. The MRR region (a 93-bp portion) in the promoter of AOX1a in Arabidopsis is essential for gene induction by antimycin A and monofluoroacetate, mETC and TCA cycle inhibitors) [Arabidopsis thaliana]
Localisation: mitochondrion [Arabidopsis thaliana, Glycine max, Triticum urartu]
Source tissue: cotyledon [Glycine max, Triticum urartu]; leaf [Arabidopsis thaliana]; seedling [Arabidopsis thaliana]
Names used: alternative oxidase [Arabidopsis thaliana, Glycine max, Triticum urartu]; AOX1a [Triticum urartu]; AOX2 [Glycine max]

Xu, F. Comparison of the kinetic parameters of alternative oxidases from Trypanosoma brucei and Arabidopsis thaliana-A tale of two cavities (2021), Front. Plant Sci., 12, 744218 .
Organisms: Arabidopsis thaliana, Trypanosoma brucei brucei
Protein: AOX1A (Q39219) [Arabidopsis thaliana]; AOX (Q26710) [Trypanosoma brucei brucei]
Natural substrates and products: 2 ubiquinol-1 + O2 -> 2 ubiquinone-1 + 2 H2O [Trypanosoma brucei brucei, Arabidopsis thaliana]
Inhibitors (-): ascochlorin [Arabidopsis thaliana, Trypanosoma brucei brucei]; ascofuranone [Trypanosoma brucei brucei]; colletochlorin [Trypanosoma brucei brucei]; colletochlorin D [Trypanosoma brucei brucei]; octylgallate (weak inhibition) [Arabidopsis thaliana, Trypanosoma brucei brucei]; Salicylhydroxamic acid (weak inhibition) [Arabidopsis thaliana, Trypanosoma brucei brucei]
IC50: 0.0000013 mM for ascofuranone (pH 7.5, 25°C) [Trypanosoma brucei brucei]; 0.0000025 mM for colletochlorin (pH 7.5, 25°C) [Trypanosoma brucei brucei]; 0.0000037 mM for ascochlorin (pH 7.5, 25°C) [Trypanosoma brucei brucei]; 0.0000038 mM for colletochlorin D (pH 7.5, 25°C) [Trypanosoma brucei brucei]; 0.0000147 mM for ascochlorin (pH 7.5, 25°C) [Arabidopsis thaliana]
KM: 0.00115 mM for O2 (pH 7.5, 25°C) [Trypanosoma brucei brucei]; 0.00241 mM for O2 (pH 7.5, 25°C) [Arabidopsis thaliana]; 0.026 mM for ubiquinol-1 (pH 7.5, 25°C) [Arabidopsis thaliana]; 0.451 mM for ubiquinol-1 (pH 7.5, 25°C) [Trypanosoma brucei brucei]
Cloning: expression in the Escherichia coli DELTAhemA mutant FN102 [Trypanosoma brucei brucei, Arabidopsis thaliana]
Names used: alternative oxidases [Trypanosoma brucei brucei, Arabidopsis thaliana]; AtAOX1A [Arabidopsis thaliana]; TAOX [Trypanosoma brucei brucei]

Luevano-Martinez, L.A.; Caldeira da Silva, C.C.; Nicastro, G.G.; Schumacher, R.I.; Kowaltowski, A.J.; Gomes, S.L. Mitochondrial alternative oxidase is determinant for growth and sporulation in the early diverging fungus Blastocladiella emersonii (2019), Fungal Biol., 123, 59-65 .
Organisms: Blastocladiella emersonii
Inhibitors (-): Salicylhydroxamic acid
Function: malfunction (inhibition of enzyme (AOX) activity by salicylhydroxamic acid signficantly alters the capacity of the fungus to grow and sporulate); physiological function (the enzyme (AOX) is determinant for growth and sporulation. It participates in life cycle control in Blastocladiella emersonii)
Localisation: mitochondrion
Names used: alternative oxidase; AOX

Dunn, A. Alternative oxidase activity reduces stress in Vibrio fischeri cells exposed to nitric oxide (2018), J. Bacteriol., 200, e00797-17 .
Organisms: Aliivibrio fischeri
Protein: aox (Q5E7C3)
Function: physiological function (the enzyme reduces stress in Aliivibrio fischeri cells exposed to nitric oxide)
Cloning: expression in Escherichia coli

Kaye, Y.; Huang, W.; Clowez, S.; Saroussi, S.; Idoine, A.; Sanz-Luque, E.; Grossman, A.R. The mitochondrial alternative oxidase from Chlamydomonas reinhardtii enables survival in high light (2019), J. Biol. Chem., 294, 1380-1395 .
Organisms: Chlamydomonas reinhardtii
Protein: AOX1 (O65000), AOX2 (Q9FE26)
Function: malfunction (the deletion mutant strain is more sensitive than wild-type cells to high light under mixotrophic and photoautotrophic conditions); physiological function (the Chlamydomonas AOX proteins (CrAOX1 and CrAOX2) can participate in acclimation of Chlamydomonas reinhardtii cells to excess absorbed light energy)
Localisation: mitochondrion
Names used: CrAOX1; CrAOX2

Liao, Y.; Cui, R.; Yuan, T.; Xie, Y.; Gao, Y. Cysteine and methionine contribute differentially to regulate alternative oxidase in leaves of poplar (Populus deltoides x Populus euramericana 'Nanlin 895') seedlings exposed to different salinity (2019), J. Plant Physiol., 240, 153017 .
Organisms: Populus deltoides x Populus x canadensis
Protein: Nanlin 895
Expression: down-regulated (the enzyme is suppressed by salicylhydroxamic acid at 200 and 400 mM NaCl, in negative correlation with malondialdehyde content); up-regulated (the enzyme is induced both by exogenous cysteine and methionine as well as KCN and antimycin A)
Source tissue: leaf
Names used: alternative oxidase 1b; AOX1b

Andjelkovic, A.; Mordas, A.; Bruinsma, L.; Ketola, A.; Cannino, G.; Giordano, L.; Dhandapani, P.; Szibor, M.; Dufour, E.; Jacobs, H. Expression of the alternative oxidase influences jun N-terminal kinase signaling and cell migration (2018), Mol. Cell. Biol., 38, e00110-18 .
Organisms: Ciona intestinalis
Function: metabolism (expression of alternative oxidase (AOX) is able to promote cell migratory behavior in two different models: in Drosophila, AOX expression corrects thoracic closure defects produced by impaired signaling at several steps in the JNK pathway, while AOX-expressing immortalized mouse embryonic fibroblasts but not primary mouse embryonic fibroblasts show enhanced migration, which is abolished by JNK inhibitor V. AOX was unable to correct cell migration defects resulting from downregulation of the main JNK substrate, the c-Jun subunit of AP-1, or by manipulation of other factors, such as the AP-1 downstream target puc or the pnr transcription factor)
Names used: AOX

Hu, W.; Yan, X.; He, Y.; Ye, X. Role of alternative oxidase pathway in protection against drought-induced photoinhibition in pepper leaves (2018), Photosynthetica, 56, 1297-1303 .
Organisms: Capsicum annuum
Protein: cv. Caola No. 9
Function: metabolism (the AOX pathway could influence chloroplast energy metabolism and is essential for the maintenance of photosynthetic carbon assimilation in pepper leaves under normal conditions. Drought induces upregulation of the AOX pathway, which plays an important role in protection against drought-induced photoinhibition. The AOX pathway could optimize carbon assimilation and PSII function in plants experiencing drought, which could help avoid overreduction of PSII. Inhibition of AOX pathway could be compensated by increasing the thermal energy dissipation and cyclic electron flow around PSI (CEF-PSI) under drought stress, and the compensation of CEF-PSI is especially significant)
Localisation: mitochondrion
Source tissue: leaf
Names used: alternative oxidase; AOX

Garmash, E.V. Role of mitochondrial alternative oxidase in the regulation of cellular homeostasis during development of photosynthetic function in greening leaves (2021), Plant Biol., 23, 221-228 .
Organisms: Triticum aestivum
Function: physiological function (the alternative oxidase (AOX) pathway is the most effective pathway in maintaining cellular redox and energy balance, especially under stress conditions, including light stress. The alternative oxidase in the regulation of cellular homeostasis during development of photosynthetic function in greening leaves)
Expression: up-regulated (rapidly induced when etiolated wheat plants are exposed to a physiologically relevant light level)
Localisation: mitochondrion
Source tissue: leaf; seedling
Names used: AOX

Zhu, T.; Zou, L.; Li, Y.; Yao, X.; Xu, F.; Deng, X.; Zhang, D.; Lin, H. Mitochondrial alternative oxidase-dependent autophagy involved in ethylene-mediated drought tolerance in Solanum lycopersicum (2018), Plant Biotechnol. J., 16, 2063-2076 .
Organisms: Solanum lycopersicum
Protein: cv. Micro Tom
Function: physiological function (the enzyme plays an essential role in ethylene-induced drought tolerance and also played important roles in mediating autophagy generation via balancing ROS level)
Localisation: mitochondrion
Names used: AOX

Demircan, N.; Cucun, G.; Uzilday, B. Mitochondrial alternative oxidase (AOX1a) is required for the mitigation of arsenic-induced oxidative stress in Arabidopsis thaliana (2020), Plant Biotechnol. Rep., 14, 235-245 .
Organisms: Arabidopsis thaliana
Protein: AOX1D (A0A1P8AP13), AOX1C (O22048), AOX2 (O22049), AOX1B (O23913), AOX1A (Q39219)
Function: AOX1c is not affected by As(V) treatments (0.1, 0.2 or 0.3 mM); physiological function (AOX1a is involved in adaptation to As(V)-induced oxidative stress)
Expression: up-regulated (0.2 and 0.3 mM As(V) treatments enhance AOX1a expressions by 2.5- and 5.2folds as compared to control, respectively); up-regulated (0.2 or 0.3 mM As(V) treatment enhances AOX2 expression by 2- and 3.4fold as compared to control); up-regulated (0.3 mM As(V) treatment enhances AOX1d expression tenfold); up-regulated (AOX1b is induced by all As(V) treatments (0.1, 0.2 and 0.3 mM))
Localisation: mitochondrion
Names used: AOX1a; AOX1b; AOX1C; AOX1D; AOX2

Wu, G.; Li, S.; Li, X.; Liu, Y.; Zhao, S.; Liu, B.; Zhou, H.; Lin, H. A functional alternative oxidase modulates plant salt tolerance in Physcomitrella patens (2019), Plant Cell Physiol., 60, 1829-1841 .
Organisms: Physcomitrium patens
Protein: A9T8C5
Function: malfunction (overexpression of PpAOX disturbes redox homeostasis in chloroplasts); physiological function (the enzyme participates in plant salt tolerance in Physcomitrella patens and there is a functional link between mitochondria and chloroplast under challenge conditions)
Expression: up-regulated (PpAOX transcription is induced upon salt stress)
Localisation: mitochondrion
Names used: AOX

Selinski, J.; Hartmann, A.; Deckers-Hebestreit, G.; Day, D.; Whelan, J.; Scheibe, R. Alternative oxidase isoforms are differentially activated by tricarboxylic acid cycle intermediates (2018), Plant Physiol., 176, 1423-1432 .
Organisms: Arabidopsis thaliana
Protein: AOX1D (A0A1P8AP13), AOX1C (O22048), AOX2 (O22049), AOX1B (O23913), AOX1A (Q39219)
Natural substrates and products: 2 ubiquinol + O2 -> 2 ubiquinone + 2 H2O
Activators (+): 2-oxoglutarate (activates); AOX1C is insensitive to: citrate, isocitrate, 2-oxoglutarate, succinate, fumarate, malate, and oxaloacetate; oxaloacetate (activates)
Function: metabolism (AOX isoforms from Arabidopsis are differentially fine-regulated by tricarboxylic acid cycle metabolites); metabolism (AOX isoforms from Arabidopsis are differentially fine-regulated by tricarboxylic acid cycle metabolites. Expression of isoenzyme AOX1D is increased in aox1a knockout mutants from Arabidopsis (especially after restriction of the cytochrome c pathway) but cannot compensate for the lack of AOX1A, suggesting a difference in the regulation of these isoforms)
Names used: alternative oxidase; AOX1a; AOX1b; AOX1C; AOX1D; AOX2

Rodrigues, A.P.C.; Camargo, A.F.; Andjelkovic, A.; Jacobs, H.T.; Oliveira, M.T. Developmental arrest in Drosophila melanogaster caused by mitochondrial DNA replication defects cannot be rescued by the alternative oxidase (2018), Sci. Rep., 8, 10882 .
Organisms: Ciona intestinalis
Function: developmental arrest in Drosophila melanogaster caused by mitochondrial DNA replication defects cannot be rescued by xenotopic expression of the alternative oxidase (AOX) from Ciona intestinalis. AOX does not rescue developmental lethality, nor alter the biochemical and molecular parameters associated with Twinkle and pol gamma mutations or knockdown. This restricts the potential therapeutic use of AOX to specific types of mitochondrial dysfunction
Localisation: mitochondrion
Names used: alternative oxidase; AOX

Selinski, J.; Scheibe, R.; Day, D.A.; Whelan, J. Alternative oxidase is positive for plant performance (2018), Trends Plant Sci., 23, 588-597 .
Organisms: Arabidopsis thaliana, Glycine max, Macroptilium atropurpureum, Neurospora crassa, Nicotiana tabacum
Protein: AOX1A (Q39219) [Arabidopsis thaliana]; AOX2 (Q41266), AOX3 (Q7XZQ1) [Glycine max]
Function: malfunction (Glycine max antisense lines for AOX2b result in a decrease in photosynthesis rates, altered fertility, and slower vegetative growth) [Glycine max]; physiological function (the enzyme is important for plant growth and performance under a variety of stress or adverse growth conditions) [Nicotiana tabacum]; physiological function (the enzyme is important for plant growth and performance under a variety of stress or adverse growth conditions. During severe or prolonged mild drought stress in, the amount of AOX protein is important to maintain photosynthetic performance. Enzyme form AOX1a is under strong transcriptional suppression) [Arabidopsis thaliana]; physiological function (the enzyme is required for optimal photosynthesis and growth, and gametophyte development) [Glycine max]
Expression: down-regulated (auxin is a strong negative regulator of AtAOX1 a transcript abundance) [Arabidopsis thaliana]; down-regulated (the transcription factor MYB29 acts as a negative regulator, not directly by binding the AtAOX1a promoter, but rather by crosstalk with a number of hormone signalling pathways that interact with ETHYLENE RESPONSE FACTOR and WRKY transcription factors) [Arabidopsis thaliana]; down-regulated (WRKY transcription factors 15 and 40 act as negative regulators of AtAOX1a. It is possible that they and other negative regulators are displaced when the latent NAC17 transcription factor is released from the ER upon proteolysis, with subsequent competition for the binding site) [Arabidopsis thaliana]; up-regulated (cyclin-dependent kinase E1 (CDKE1), a subunit of the mediator complex, is required for induction of AOX1a in Arabidopsis,acting at both a transcriptional and post-transcriptional level) [Arabidopsis thaliana]; up-regulated (the transcription of AtAOX1a is under strong negative regulation and can be derepressed by activation of the NAC17 transcription factor present in the ER. A variety of ER-bound NAC transcription factors, including NAC13, act downstream of NAC17 to positively regulate AtAOX1a expression. NAC17 is a tail-anchored protein in the ER that must be released by proteolytic cleavage to turn on the expression of AtAOX1a itself and other downstream regulators of AtAOX1a. The transcript abundance of NAC17 is low and not affected by a wide variety of stresses that induce AtAOX1a, and other membrane-bound NAC transcription factors cannot compensate for it. It appears that this positive masterregulator of AOX1a is constitutively expressed at a low level in a latent form and is activated (by proteolytic cleavage on the ER) by mitochondrial dysfunction to turn on AtAOX1a. AtAOX1a is under both negative and positive regulation by WRKY transcription factors that bind to the AtAOX1a promoter) [Arabidopsis thaliana]; up-regulated (two transcription factors, AOD2 and AOD5, are required for the expression of AOX when the cytochrome pathway is inhibited) [Neurospora crassa]
Localisation: mitochondrion [Nicotiana tabacum, Macroptilium atropurpureum, Arabidopsis thaliana, Glycine max]
Source tissue: leaf (AOX2 isoform is most abundant and is constitutively expressed either mainly in photosynthetic tissues (AOX2A) or throughout the whole plant (AOX2D)) [Macroptilium atropurpureum, Glycine max]
Names used: AOX [Neurospora crassa, Nicotiana tabacum]; AOX1a [Arabidopsis thaliana]; AOX2 [Macroptilium atropurpureum, Glycine max]; AOX2b [Glycine max]